Caption: Spatial organization in natural enzyme systems. (A) Carbamoyl phosphate synthetase utilizes a physical channel that protects the labile intermediates ammonia, carboxy phosphate, and carbamate from the cellular environment. (B) In the fungal shikimate pathway, a pentafunctional polypeptide is utilized to catalyze the five reactions required to convert 3-deoxy-D-arabino-heptulosonate 7-phosphate to 5-enolpyruvylshikimate 3-phosphate. (C) The breakdown of cellulose requires multiple enzymes of the glycosyl hydrolase superfamily, including reducing and non-reducing end exoglucanases as well as endoglucanases. The spatial organization of cellulosomes allows the modular docking and exchange of different enzymes in a single scaffold for synergistic and tunable degradation of the sugar polymer (CBM, celluolose binding module). (D) Formation of the purinosome complex between the enzymes that catalyze de novo purine biosynthesis is believed to protect the short-lived intermediates, phosphoribosylamine (PRA) and 4-carboxyaminoimidazole ribonucleotide (CAIR), in the mammalian pathway between 5-phosphoribosyl-α-pyrophosphate (PRPP) and inosine monophosphate (IMP). In most bacteria, yeasts, and plants, the precursor to CAIR, N5-carboxy-4-aminoimidazole ribonucleotide (N5-CAIR, t½ = 15 s), also exists as a short-lived intermediate but is channeled by a multifunctional enzyme in mammals.
Paper: Constructing de novo biosynthetic pathways for chemical synthesis inside living cells. Amy M. Weeks, et al. Biochemistry. ;50(24):5404-5418. PMC3768262, F7
Pathway figure: Spatial organization in natural enzyme systems
